Ubiquitin E3 ligase (VHL, TCEB1, TCEB2, CUL2, RBX1)

Organism: Homo sapiens

Subunits
Cullin-2 (CUL2, UniProt Q13617). Core component of multiple cullin-RING-based ECS (ElonginB/C-CUL2/5-SOCS-box protein) E3 ubiquitin-protein ligase complexes, which mediate the ubiquitination of target proteins. May serve as a rigid scaffold in the complex and may contribute to catalysis through positioning of the substrate and the ubiquitin-conjugating enzyme. The E3 ubiquitin-protein ligase activity of the complex is dependent on the neddylation of the cullin subunit and is inhibited by the association of the deneddylated cullin subunit with TIP120A/CAND1 (By similarity). The functional specificity of the ECS complex depends on the substrate recognition component. ECS(VHL) mediates the ubiquitination of hypoxia-inducible factor (HIF).
E3 ubiquitin-protein ligase RBX1 (RBX1, UniProt P62877), EC 6.3.2.-. E3 ubiquitin ligase component of multiple cullin-RING-based E3 ubiquitin-protein ligase complexes which mediate the ubiquitination and subsequent proteasomal degradation of target proteins, including proteins involved in cell cycle progression, signal transduction, transcription and transcription-coupled nucleotide excision repair. The functional specificity of the E3 ubiquitin-protein ligase complexes depends on the variable substrate recognition components. As a component of the CSA complex promotes the ubiquitination of ERCC6 resulting in proteasomal degradation. Through the RING-type zinc finger, seems to recruit the E2 ubiquitination enzyme, like CDC34, to the complex and brings it into close proximity to the substrate. Probably also stimulates CDC34 autoubiquitination. May be required for histone H3 and histone H4 ubiquitination in response to ultraviolet and for subsequent DNA repair. Promotes the neddylation of CUL1, CUL2, CUL4 and CUL4 via its interaction with UBE2M. Involved in the ubiquitination of KEAP1, ENC1 and KLHL41. In concert with ATF2 and CUL3, promotes degradation of KAT5 thereby attenuating its ability to acetylate and activate ATM.
Transcription elongation factor B polypeptide 1 (TCEB1, UniProt Q15369). SIII, also known as elongin, is a general transcription elongation factor that increases the RNA polymerase II transcription elongation past template-encoded arresting sites. Subunit A is transcriptionally active and its transcription activity is strongly enhanced by binding to the dimeric complex of the SIII regulatory subunits B and C (elongin BC complex).
Transcription elongation factor B polypeptide 2 (TCEB2, UniProt Q15370). SIII, also known as elongin, is a general transcription elongation factor that increases the RNA polymerase II transcription elongation past template-encoded arresting sites. Subunit A is transcriptionally active and its transcription activity is strongly enhanced by binding to the dimeric complex of the SIII regulatory subunits B and C (elongin BC complex).
Von Hippel-Lindau disease tumor suppressor (VHL, UniProt P40337). Involved in the ubiquitination and subsequent proteasomal degradation via the von Hippel-Lindau ubiquitination complex. Seems to act as target recruitment subunit in the E3 ubiquitin ligase complex and recruits hydroxylated hypoxia-inducible factor (HIF) under normoxic conditions. Involved in transcriptional repression through interaction with HIF1A, HIF1AN and histone deacetylases. Ubiquitinates, in an oxygen-responsive manner, ADRB2.